Amidine
KEGG compound C06060

Reactions
- Amidine + H2O <=> Amide + Ammonia (R06138, EC 3.5.3.12, 3.5.3.13)

Comment
- Generic compound in reaction hierarchy
- Compound group such as: Benzamidine [CDP:C01784]

Cross-references
- PubChem: 8330
- ChEBI: 35359
